# Acid phosphatases

Organism: Saccharomyces cerevisiae S288C

## Subunits
acid phosphatase PHO12 (PHO12, UniProt P38693), EC 3.1.3.2
Acid phosphatase PHO11 (PHO11, UniProt P35842), EC 3.1.3.2
Repressible acid phosphatase (PHO5, UniProt P00635), EC 3.1.3.2. Partially mediates extracellular nucleotide derived phosphate hydrolysis along with NPP1 and NPP2.
acid phosphatase PHO3 (PHO3, UniProt P24031), EC 3.1.3.2

## Reactions catalysed
Thiamine monophosphate + Water => Thiamine + Phosphate